Automatic matches of the figure's words to Homo sapiens gene names (unchecked): KLK3, PLAG1, PROS1, NPEPPS, PSAT1, FLVCR1, GNRH1, CYP17A1

Caption: Standard of care for the different PCa stages. For Localized PCa, RP is the interventional standard of care. On the other hand, for advanced and metastatic disease, ADT is the recommended treatment. However, nearly all patients stop responding ADT and progress to a CRPC, for which there are no effective treatment options. Moreover, about 17% of the patients with a castration-resistant form of the disease will develop neuroendocrine differentiation, which is independent of AR signaling pathway. PSA, prostate-specific antigen; PCa, prostate cancer; CRPC, castration-resistant prostate cancer; NEPC, neuroendocrine prostate cancer.
Paper: From Therapy Resistance to Targeted Therapies in Prostate Cancer. Filipa Moreira-Silva, et al. Front Oncol. 2022;12:877379. PMC9170957, F1
Pathway figure: From Therapy Resistance to Targeted Therapies in Prostate Cancer
